Text mining of the figure suggests these Homo sapiens genes: SIAH2, HIF1A, FOXA2, HES6, SOX9, PLOD2
Text mining of the figure suggests these Mus musculus genes: Siah2, Hif1a, Foxa2, Hes6, Sox9, Plod2

Caption: FoxA2/HIF-1α interaction together with the recruitment of p300/CPB promotes the transcription of select HIF targets such as Hes6, Sox9, Jmjd1a and Plod2. The selective transcriptional program elicited by HIF/FoxA2 is required for the development of prostate NE tumors and formation of NED lesions in the PCa. Arrows point to components in this pathway that can be used for diagnosis and therapeutic targeting.
Paper: The Siah2-HIF-FoxA2 axis in prostate cancer – new markers and therapeutic opportunities. Jianfei Qi, et al. Oncotarget. 2010 Sep;1(5):379-385. PMC2964873, F1
Pathway figure: The Siah2-HIF-FoxA2 axis in prostate cancer – new markers and therapeutic opportunities
